Air Pollutants (part 18 of 72)
Homo sapiens, Comparative Toxicogenomics Database, MeSH D000393

- [Air Pollutants results in increased abundance of Particulate Matter] which results in decreased expression of DYRK1B mRNA (PMID 38156290)
- [Air Pollutants results in increased abundance of Particulate Matter] which results in increased expression of DYRK1B mRNA (PMID 37586242)
- [Air Pollutants results in increased abundance of Ozone] which affects the expression of DYRK3 mRNA (PMID 35430440)
- [Air Pollutants results in increased abundance of Particulate Matter] which results in increased expression of DYRK3 mRNA (PMID 38156290)
- [Air Pollutants results in increased abundance of Particulate Matter analog] which results in increased expression of DYRK4 mRNA (PMID 38156290)
- [Air Pollutants results in increased abundance of Particulate Matter] which results in increased expression of DYRK4 mRNA (PMID 38156290)
- [Air Pollutants results in increased abundance of Ozone] which affects the expression of DYSF mRNA (PMID 35430440)
- [Air Pollutants results in increased abundance of Particulate Matter] which affects the methylation of DYSF gene (PMID 35835166)
- [Smoke results in increased abundance of Air Pollutants] which results in increased expression of DZANK1 mRNA (PMID 38245732)
- [Air Pollutants results in increased abundance of Particulate Matter] which results in decreased expression of DZIP1 mRNA (PMID 37586242)
- [Smoke results in increased abundance of Air Pollutants] which results in increased expression of DZIP1L mRNA (PMID 38245732)
- [Smoke results in increased abundance of Air Pollutants] which results in increased expression of DZIP3 mRNA (PMID 38245732)
- [Air Pollutants results in increased abundance of [Acrolein co-treated with methacrylaldehyde co-treated with alpha-pinene co-treated with Ozone]] which results in increased oxidation of E2F3 mRNA (PMID 32699268)
- [Air Pollutants results in increased abundance of Particulate Matter analog] which results in increased expression of E2F5 mRNA (PMID 38156290)
- [Air Pollutants results in increased abundance of Particulate Matter] which results in increased expression of E2F5 mRNA (PMID 38156290)
- [Air Pollutants results in increased abundance of [Acrolein co-treated with methacrylaldehyde co-treated with alpha-pinene co-treated with Ozone]] which results in increased oxidation of E2F6 mRNA (PMID 32699268)
- [Air Pollutants results in increased abundance of Particulate Matter] which results in decreased expression of E2F6 mRNA (PMID 37586242)
- [Air Pollutants results in increased abundance of [Acrolein co-treated with methacrylaldehyde co-treated with alpha-pinene co-treated with Ozone]] which results in increased oxidation of E2F7 mRNA (PMID 32699268)
- [Air Pollutants results in increased abundance of Particulate Matter] which results in decreased expression of E2F7 mRNA (PMID 37586242)
- [Air Pollutants results in increased abundance of Particulate Matter] which results in increased expression of E2F7 mRNA (PMID 38156290)
- [Air Pollutants results in increased abundance of Particulate Matter] which results in decreased expression of E2F8 mRNA (PMID 37586242)
- [Air Pollutants results in increased abundance of Ozone] which affects the expression of E4F1 mRNA (PMID 35430440)
- [Air Pollutants results in increased abundance of Particulate Matter] which results in decreased expression of EAF1 mRNA (PMID 37586242)
- [Air Pollutants results in increased abundance of Particulate Matter] which results in increased expression of EAF1 mRNA (PMID 38156290)
- [Air Pollutants results in increased abundance of Particulate Matter] which results in increased expression of EAF2 mRNA (PMID 38156290)
- [Air Pollutants results in increased abundance of Ozone] which affects the expression of EAPP mRNA (PMID 35430440)
- [Air Pollutants results in increased abundance of Particulate Matter] which results in decreased expression of EAPP mRNA (PMID 37586242)
- [Air Pollutants results in increased abundance of [Acrolein co-treated with methacrylaldehyde co-treated with alpha-pinene co-treated with Ozone]] which results in decreased expression of and results in increased oxidation of EARS2 mRNA (PMID 32699268)
- [Air Pollutants results in increased abundance of Ozone] which affects the expression of EBAG9 mRNA (PMID 35430440)
- [Air Pollutants results in increased abundance of Particulate Matter] which results in decreased expression of EBAG9 mRNA (PMID 37586242)
- [Air Pollutants results in increased abundance of Particulate Matter] which results in increased expression of EBF4 mRNA (PMID 37586242)
- [Air Pollutants results in increased abundance of Particulate Matter] which results in increased expression of EBI3 mRNA (PMID 37586242)
- [Air Pollutants results in increased abundance of Ozone] which affects the expression of EBLN2 mRNA (PMID 35430440)
- [Air Pollutants results in increased abundance of Particulate Matter] which results in decreased expression of EBLN3P mRNA (PMID 37586242)
- [Air Pollutants results in increased abundance of Particulate Matter] which results in decreased expression of EBP mRNA (PMID 38156290)
- [Smoke results in increased abundance of Air Pollutants] which results in decreased expression of EBP mRNA (PMID 38245732)
- [Air Pollutants results in increased abundance of Particulate Matter] which results in decreased expression of EBPL mRNA (PMID 37586242, 38156290)
- [Air Pollutants results in increased abundance of [Acrolein co-treated with methacrylaldehyde co-treated with alpha-pinene co-treated with Ozone]] which results in increased expression of ECD mRNA (PMID 32699268)
- [Air Pollutants results in increased abundance of [Acrolein co-treated with methacrylaldehyde co-treated with alpha-pinene co-treated with Ozone]] which results in decreased expression of ECH1 mRNA (PMID 32699268)
- [Air Pollutants results in increased abundance of [Acrolein co-treated with methacrylaldehyde co-treated with alpha-pinene co-treated with Ozone]] which results in increased oxidation of ECHDC1 mRNA (PMID 32699268)
- [Smoke results in increased abundance of Air Pollutants] which results in decreased expression of ECHDC1 mRNA (PMID 38245732)
- [Air Pollutants results in increased abundance of Ozone] which affects the expression of ECHDC2 mRNA (PMID 35430440)
- [Air Pollutants results in increased abundance of Particulate Matter] which results in decreased expression of ECI1 mRNA (PMID 37586242)
- [Air Pollutants results in increased abundance of Particulate Matter] which results in decreased expression of ECI2 mRNA (PMID 37586242)
- [Air Pollutants results in increased abundance of [Acrolein co-treated with methacrylaldehyde co-treated with alpha-pinene co-treated with Ozone]] which results in decreased expression of ECPAS mRNA (PMID 32699268)
- [Air Pollutants results in increased abundance of [Acrolein co-treated with methacrylaldehyde co-treated with alpha-pinene co-treated with Ozone]] which results in increased expression of ECT2 mRNA (PMID 32699268)
- [Air Pollutants results in increased abundance of Particulate Matter] which results in increased expression of EDA2R mRNA (PMID 38156290)
- [Air Pollutants results in increased abundance of Particulate Matter analog] which results in decreased expression of EDARADD mRNA (PMID 38156290)
- [Air Pollutants results in increased abundance of Ozone] which affects the expression of EDC3 mRNA (PMID 35430440)
- [Smoke results in increased abundance of Air Pollutants] which results in increased expression of EDC4 mRNA (PMID 38245732)
- [Air Pollutants results in increased abundance of Particulate Matter] which results in decreased expression of EDEM3 mRNA (PMID 37586242)
- [Air Pollutants results in increased abundance of Particulate Matter analog] which results in decreased expression of EDIL3 mRNA (PMID 38156290)
- [Air Pollutants results in increased abundance of Particulate Matter] which results in decreased expression of EDIL3 mRNA (PMID 38156290)
- [Air Pollutants results in increased abundance of Particulate Matter analog] which results in decreased expression of EDIL3-DT mRNA (PMID 38156290)
- [Air Pollutants results in increased abundance of Particulate Matter] which results in decreased expression of EDIL3-DT mRNA (PMID 38156290)
- [Air Pollutants results in increased abundance of Particulate Matter analog] which results in decreased expression of EDN1 mRNA (PMID 38156290)
- [Air Pollutants results in increased abundance of Particulate Matter] which results in decreased expression of EDN1 mRNA (PMID 38156290)
- [Air Pollutants results in increased abundance of Particulate Matter analog] which results in decreased expression of EDN2 mRNA (PMID 38156290)
- [Air Pollutants results in increased abundance of Particulate Matter] which results in decreased expression of EDN2 mRNA (PMID 38156290)
- [Air Pollutants results in increased abundance of [Acrolein co-treated with methacrylaldehyde co-treated with alpha-pinene co-treated with Ozone]] which results in increased oxidation of EDNRA mRNA (PMID 32699268)
- [Air Pollutants results in increased abundance of [Acrolein co-treated with methacrylaldehyde co-treated with alpha-pinene co-treated with Ozone]] which results in increased expression of EDRF1 mRNA (PMID 32699268)
- [Air Pollutants results in increased abundance of [Acrolein co-treated with methacrylaldehyde co-treated with alpha-pinene co-treated with Ozone]] which results in decreased expression of EEF1A1 mRNA (PMID 32699268)
- [Air Pollutants results in increased abundance of Particulate Matter] which results in increased expression of EEF1A2 mRNA (PMID 37586242)
- [Air Pollutants results in increased abundance of Particulate Matter] which results in decreased expression of EEF1AKMT1 mRNA (PMID 37586242)
- [Air Pollutants results in increased abundance of Particulate Matter] which results in increased expression of EEF1B2P3 mRNA (PMID 38156290)
- [Air Pollutants results in increased abundance of [Acrolein co-treated with methacrylaldehyde co-treated with alpha-pinene co-treated with Ozone]] which results in increased oxidation of EEF1D mRNA (PMID 32699268)
- [Air Pollutants results in increased abundance of Ozone] which affects the expression of EEF1D mRNA (PMID 35430440)
- [Smoke results in increased abundance of Air Pollutants] which results in decreased expression of EEF1E1 mRNA (PMID 38245732)
- [Air Pollutants results in increased abundance of Ozone] which affects the expression of EEF2K mRNA (PMID 35430440)
- [Smoke results in increased abundance of Air Pollutants] which results in decreased expression of EEIG2 mRNA (PMID 38245732)
- [Air Pollutants results in increased abundance of Ozone] which affects the expression of EEPD1 mRNA (PMID 35430440)
- [Smoke results in increased abundance of Air Pollutants] which results in increased expression of EFCAB10 mRNA (PMID 38245732)
- [Smoke results in increased abundance of Air Pollutants] which results in increased expression of EFCAB11 mRNA (PMID 38245732)
- [Smoke results in increased abundance of Air Pollutants] which results in increased expression of EFCAB12 mRNA (PMID 38245732)
- [Air Pollutants results in increased abundance of Particulate Matter] which results in increased expression of EFCAB13 mRNA (PMID 38156290)
- [Air Pollutants results in increased abundance of [Acrolein co-treated with methacrylaldehyde co-treated with alpha-pinene co-treated with Ozone]] which results in increased oxidation of EFEMP1 mRNA (PMID 32699268)
- [Air Pollutants results in increased abundance of Particulate Matter analog] which results in decreased expression of EFEMP1 mRNA (PMID 38156290)
- [Air Pollutants results in increased abundance of Particulate Matter] which results in decreased expression of EFEMP1 mRNA (PMID 37586242, 38156290)
- [Smoke results in increased abundance of Air Pollutants] which results in increased expression of EFEMP1 mRNA (PMID 38245732)
- [Air Pollutants results in increased abundance of Ozone] which affects the expression of EFEMP2 mRNA (PMID 35430440)
- [Smoke results in increased abundance of Air Pollutants] which results in increased expression of EFHB mRNA (PMID 38245732)
- [Air Pollutants results in increased abundance of [Acrolein co-treated with methacrylaldehyde co-treated with alpha-pinene co-treated with Ozone]] which affects the expression of EFHC1 mRNA (PMID 32699268)
- [Smoke results in increased abundance of Air Pollutants] which results in increased expression of EFHC1 mRNA (PMID 38245732)
- [Smoke results in increased abundance of Air Pollutants] which results in increased expression of EFHC2 mRNA (PMID 38245732)
- [Air Pollutants results in increased abundance of Particulate Matter analog] which results in decreased expression of EFHD1 mRNA (PMID 38156290)
- [Air Pollutants results in increased abundance of Particulate Matter] which results in decreased expression of EFHD1 mRNA (PMID 38156290)
- [Air Pollutants results in increased abundance of Ozone] which affects the expression of EFHD2 mRNA (PMID 35430440)
- [Air Pollutants results in increased abundance of [Acrolein co-treated with methacrylaldehyde co-treated with alpha-pinene co-treated with Ozone]] which results in increased oxidation of EFL1 mRNA (PMID 32699268)
- [Air Pollutants results in increased abundance of Particulate Matter] which results in decreased expression of EFL1 mRNA (PMID 37586242)
- [Air Pollutants results in increased abundance of Particulate Matter] which results in increased expression of EFL1 mRNA (PMID 38156290)
- [Air Pollutants results in increased abundance of Particulate Matter] which results in decreased expression of EFNA1 mRNA (PMID 38156290)
- [Air Pollutants results in increased abundance of Particulate Matter] which results in decreased expression of EFNA3 mRNA (PMID 38156290)
- [Air Pollutants results in increased abundance of Particulate Matter analog] which results in decreased expression of EFNA4 mRNA (PMID 38156290)
- [Air Pollutants results in increased abundance of Particulate Matter] which results in decreased expression of EFNA4 mRNA (PMID 38156290)
- [Air Pollutants results in increased abundance of Particulate Matter] which results in decreased expression of EFNA5 mRNA (PMID 38156290)
- [[Coal results in increased abundance of Smoke] which results in increased abundance of Air Pollutants] which results in decreased expression of EFNA5 mRNA (PMID 26468118)
- [Air Pollutants results in increased abundance of Particulate Matter] which results in decreased expression of EFNB2 mRNA (PMID 37586242)
- [Air Pollutants results in increased abundance of Particulate Matter] which results in decreased expression of EFR3A mRNA (PMID 37586242)
- [Smoke results in increased abundance of Air Pollutants] which results in decreased expression of EFR3A mRNA (PMID 38245732)
- [Air Pollutants results in increased abundance of [Acrolein co-treated with methacrylaldehyde co-treated with alpha-pinene co-treated with Ozone]] which results in increased oxidation of EFTUD2 mRNA (PMID 32699268)
- [Air Pollutants results in increased abundance of Particulate Matter] which results in increased expression of EGFL7 mRNA (PMID 37586242)
- [Air Pollutants results in increased abundance of [Acrolein co-treated with methacrylaldehyde co-treated with alpha-pinene co-treated with Ozone]] which results in increased expression of EGFR mRNA (PMID 32699268)
- [Air Pollutants results in increased abundance of Particulate Matter] which results in decreased methylation of EGFR promoter (PMID 36442402)
- [Air Pollutants results in increased abundance of Particulate Matter] which results in increased expression of EGFR mRNA (PMID 36442402)
- [Smoke results in increased abundance of Air Pollutants] which results in increased expression of EGLN1 mRNA (PMID 38245732)
- [Smoke results in increased abundance of Air Pollutants] which results in decreased expression of EGLN2 mRNA (PMID 38245732)
- [Air Pollutants results in increased abundance of Particulate Matter analog] which results in decreased expression of EGLN3 mRNA (PMID 38156290)
- [Air Pollutants results in increased abundance of Particulate Matter] which results in decreased expression of EGLN3 mRNA (PMID 38156290)
- [Air Pollutants results in increased abundance of Particulate Matter] which results in increased expression of EGLN3 mRNA (PMID 37586242)
- [Smoke results in increased abundance of Air Pollutants] which results in increased expression of EGLN3 mRNA (PMID 38245732)
- [Air Pollutants results in increased abundance of Ozone] which affects the expression of EGR1 mRNA (PMID 35430440)
- [Air Pollutants results in increased abundance of Particulate Matter analog] which results in increased expression of EGR1 mRNA (PMID 38156290)
- [Air Pollutants results in increased abundance of Particulate Matter] which results in increased expression of EGR1 mRNA (PMID 38156290)
- [Air Pollutants results in increased abundance of Ozone] which affects the expression of EGR2 mRNA (PMID 35430440)
- [Air Pollutants results in increased abundance of Ozone] which affects the expression of EGR3 mRNA (PMID 35430440)
- [Air Pollutants results in increased abundance of [Acrolein co-treated with methacrylaldehyde co-treated with alpha-pinene co-treated with Ozone]] which results in decreased expression of and results in increased oxidation of EHBP1 mRNA (PMID 32699268)
- [Air Pollutants results in increased abundance of Ozone] which affects the expression of EHBP1L1 mRNA (PMID 35430440)
- [Smoke results in increased abundance of Air Pollutants] which results in decreased expression of EHBP1L1 mRNA (PMID 38245732)
- [Air Pollutants results in increased abundance of Particulate Matter analog] which results in decreased expression of EHD1 mRNA (PMID 38156290)
- [Air Pollutants results in increased abundance of Particulate Matter] which results in decreased expression of EHD1 mRNA (PMID 38156290)
- [Air Pollutants results in increased abundance of Particulate Matter analog] which results in decreased expression of EHD2 mRNA (PMID 38156290)
- [Air Pollutants results in increased abundance of Particulate Matter] which results in decreased expression of EHD2 mRNA (PMID 38156290)
- [Air Pollutants results in increased abundance of Ozone] which affects the expression of EHD4 mRNA (PMID 35430440)
- [Air Pollutants results in increased abundance of Particulate Matter] which results in increased expression of EHF mRNA (PMID 37586242)
- [Air Pollutants results in increased abundance of [Acrolein co-treated with methacrylaldehyde co-treated with alpha-pinene co-treated with Ozone]] which results in increased oxidation of EHHADH mRNA (PMID 32699268)
- [Air Pollutants results in increased abundance of Particulate Matter] which results in decreased expression of EHHADH mRNA (PMID 37586242)
- [Air Pollutants results in increased abundance of [Acrolein co-treated with methacrylaldehyde co-treated with alpha-pinene co-treated with Ozone]] which results in increased oxidation of EHMT1 mRNA (PMID 32699268)
- [Air Pollutants results in increased abundance of Particulate Matter] which results in increased expression of EHMT1 mRNA (PMID 37586242)
- [Air Pollutants results in increased abundance of [Acrolein co-treated with methacrylaldehyde co-treated with alpha-pinene co-treated with Ozone]] which results in increased oxidation of EI24 mRNA (PMID 32699268)
- [Air Pollutants results in increased abundance of Particulate Matter] which results in decreased expression of EI24 mRNA (PMID 37586242)
- [Air Pollutants results in increased abundance of Particulate Matter] which results in decreased expression of EID1 mRNA (PMID 37586242)
- [Smoke results in increased abundance of Air Pollutants] which results in decreased expression of EID1 mRNA (PMID 38245732)
- [Air Pollutants results in increased abundance of Particulate Matter] which results in decreased expression of EID2 mRNA (PMID 37586242)
- [Smoke results in increased abundance of Air Pollutants] which results in decreased expression of EID2 mRNA (PMID 38245732)
- [Air Pollutants results in increased abundance of Ozone] which affects the expression of EID2B mRNA (PMID 35430440)
- [Air Pollutants results in increased abundance of Particulate Matter] which results in decreased expression of EID2B mRNA (PMID 37586242)
- [Air Pollutants results in increased abundance of Particulate Matter analog] which results in increased expression of EID3 mRNA (PMID 38156290)
- [Air Pollutants results in increased abundance of Particulate Matter] which results in increased expression of EID3 mRNA (PMID 38156290)
- [Air Pollutants results in increased abundance of [Acrolein co-treated with methacrylaldehyde co-treated with alpha-pinene co-treated with Ozone]] which results in decreased expression of EIF1 mRNA (PMID 32699268)
- [Air Pollutants results in increased abundance of Ozone] which affects the expression of EIF1 mRNA (PMID 35430440)
- [Air Pollutants results in increased abundance of Particulate Matter] which results in increased expression of EIF1 mRNA (PMID 38156290)
- [Air Pollutants results in increased abundance of Particulate Matter] which results in decreased expression of EIF1AX mRNA (PMID 37586242)
- [Air Pollutants results in increased abundance of Particulate Matter] which results in decreased expression of EIF1AY mRNA (PMID 37586242)
- [Air Pollutants results in increased abundance of Particulate Matter] which results in decreased expression of EIF1B mRNA (PMID 37586242)
- [Air Pollutants results in increased abundance of Particulate Matter] which results in increased expression of EIF1B mRNA (PMID 38200189)
- [Air Pollutants results in increased abundance of Particulate Matter] which results in decreased expression of EIF2A mRNA (PMID 37586242)
- [Air Pollutants results in increased abundance of Particulate Matter] which results in decreased expression of EIF2AK3 mRNA (PMID 37586242)
- [Air Pollutants results in increased abundance of Particulate Matter] which results in decreased expression of EIF2AK4 mRNA (PMID 37586242)
- [Smoke results in increased abundance of Air Pollutants] which results in increased expression of EIF2B1 mRNA (PMID 38245732)
- [Air Pollutants results in increased abundance of Particulate Matter] which results in decreased expression of EIF2B3 mRNA (PMID 37586242)
- [Air Pollutants results in increased abundance of Particulate Matter] which results in decreased expression of EIF2B4 mRNA (PMID 37586242)
- [Air Pollutants results in increased abundance of [Acrolein co-treated with methacrylaldehyde co-treated with alpha-pinene co-treated with Ozone]] which results in increased oxidation of EIF2B5 mRNA (PMID 32699268)
- [Air Pollutants results in increased abundance of [Acrolein co-treated with methacrylaldehyde co-treated with alpha-pinene co-treated with Ozone]] which results in increased oxidation of EIF2D mRNA (PMID 32699268)
- [Air Pollutants results in increased abundance of Ozone] which affects the expression of EIF2S1 mRNA (PMID 35430440)
- [Air Pollutants results in increased abundance of Particulate Matter] which results in decreased expression of EIF2S1 mRNA (PMID 37586242)
- [Air Pollutants results in increased abundance of Ozone] which affects the expression of EIF2S2 mRNA (PMID 35430440)
- [Smoke results in increased abundance of Air Pollutants] which results in increased expression of EIF3B mRNA (PMID 38245732)
- [Air Pollutants results in increased abundance of [Acrolein co-treated with methacrylaldehyde co-treated with alpha-pinene co-treated with Ozone]] which results in increased oxidation of EIF3C mRNA (PMID 32699268)
- [Air Pollutants results in increased abundance of Particulate Matter] which results in decreased expression of EIF3D mRNA (PMID 35653832, 37586242)
- [Smoke results in increased abundance of Air Pollutants] which results in increased expression of EIF3D mRNA (PMID 38245732)
- [Air Pollutants results in increased abundance of Particulate Matter] which results in decreased expression of EIF3E mRNA (PMID 37586242)
- [Air Pollutants results in increased abundance of Particulate Matter] which results in decreased expression of EIF3I mRNA (PMID 37586242)
- [Air Pollutants results in increased abundance of Particulate Matter] which results in decreased expression of EIF3J mRNA (PMID 37586242)
- [Air Pollutants results in increased abundance of Particulate Matter] which results in decreased expression of EIF3M mRNA (PMID 37586242)
- [Air Pollutants results in increased abundance of [Acrolein co-treated with methacrylaldehyde co-treated with alpha-pinene co-treated with Ozone]] which affects the expression of and affects the oxidation of EIF4A1 mRNA (PMID 32699268)
- [Air Pollutants results in increased abundance of Ozone] which affects the expression of EIF4A1 mRNA (PMID 35430440)
- [Air Pollutants results in increased abundance of [Acrolein co-treated with methacrylaldehyde co-treated with alpha-pinene co-treated with Ozone]] which results in decreased expression of and results in increased oxidation of EIF4A2 mRNA (PMID 32699268)
- [Air Pollutants results in increased abundance of Particulate Matter] which results in decreased expression of EIF4A3 mRNA (PMID 37586242)
- [Air Pollutants results in increased abundance of Ozone] which affects the expression of EIF4E mRNA (PMID 35430440)
- [Air Pollutants results in increased abundance of Particulate Matter] which results in decreased expression of EIF4E mRNA (PMID 37586242)
- [Air Pollutants results in increased abundance of Ozone] which affects the expression of EIF4E2 mRNA (PMID 35430440)
- [Smoke results in increased abundance of Air Pollutants] which results in decreased expression of EIF4E3 mRNA (PMID 38245732)
- [Air Pollutants results in increased abundance of [Acrolein co-treated with methacrylaldehyde co-treated with alpha-pinene co-treated with Ozone]] which results in increased oxidation of EIF4EBP1 mRNA (PMID 32699268)
- [Air Pollutants results in increased abundance of Particulate Matter analog] which results in increased expression of EIF4EBP1 mRNA (PMID 38156290)
- [Smoke results in increased abundance of Air Pollutants] which results in increased expression of EIF4ENIF1 mRNA (PMID 38245732)
- [Air Pollutants results in increased abundance of [Acrolein co-treated with methacrylaldehyde co-treated with alpha-pinene co-treated with Ozone]] which results in decreased expression of and results in increased oxidation of EIF4G1 mRNA (PMID 32699268)
- [Air Pollutants results in increased abundance of [Acrolein co-treated with methacrylaldehyde co-treated with alpha-pinene co-treated with Ozone]] which results in decreased expression of EIF4G2 mRNA (PMID 32699268)
- [Air Pollutants results in increased abundance of Ozone] which affects the expression of EIF4G2 mRNA (PMID 35430440)
- [Smoke results in increased abundance of Air Pollutants] which results in increased expression of EIF4G3 mRNA (PMID 38245732)
- [Air Pollutants results in increased abundance of Ozone] which affects the expression of EIF5 mRNA (PMID 35430440)
- [Air Pollutants results in increased abundance of Particulate Matter analog] which results in increased expression of EIF5 mRNA (PMID 38156290)
- [Air Pollutants results in increased abundance of Particulate Matter] which results in increased expression of EIF5 mRNA (PMID 38156290)
- [Air Pollutants results in increased abundance of Particulate Matter] which results in increased expression of EIF5A mRNA (PMID 34015297)
- [Air Pollutants results in increased abundance of Particulate Matter] which results in decreased expression of EIF5A2 mRNA (PMID 37586242)
- [Air Pollutants results in increased abundance of [Acrolein co-treated with methacrylaldehyde co-treated with alpha-pinene co-treated with Ozone]] which results in increased oxidation of EIF5B mRNA (PMID 32699268)
- [Air Pollutants results in increased abundance of Particulate Matter] which results in decreased expression of EIF5B mRNA (PMID 37586242)
- [Air Pollutants results in increased abundance of Ozone] which affects the expression of EIF6 mRNA (PMID 35430440)
- [Air Pollutants results in increased abundance of [Acrolein co-treated with methacrylaldehyde co-treated with alpha-pinene co-treated with Ozone]] which results in increased oxidation of EIPR1 mRNA (PMID 32699268)
- [Air Pollutants results in increased abundance of Particulate Matter] which results in decreased expression of EIPR1 mRNA (PMID 37586242)
- [Air Pollutants results in increased abundance of Ozone] which affects the expression of ELAC1 mRNA (PMID 35430440)
- [Air Pollutants results in increased abundance of Particulate Matter analog] which results in increased expression of ELAC1 mRNA (PMID 38156290)
- [Air Pollutants results in increased abundance of [Acrolein co-treated with methacrylaldehyde co-treated with alpha-pinene co-treated with Ozone]] which results in increased oxidation of ELAC2 mRNA (PMID 32699268)
- [Air Pollutants results in increased abundance of Particulate Matter] which results in increased expression of ELAPOR1 mRNA (PMID 37586242)
- [Smoke results in increased abundance of Air Pollutants] which results in increased expression of ELAPOR1 mRNA (PMID 38245732)
- [Air Pollutants results in increased abundance of Ozone] which affects the expression of ELAVL1 mRNA (PMID 35430440)
- [Air Pollutants results in increased abundance of Particulate Matter analog] which results in decreased expression of ELAVL2 mRNA (PMID 38156290)
- [Air Pollutants results in increased abundance of Particulate Matter] which results in decreased expression of ELAVL2 mRNA (PMID 38156290)
- [Air Pollutants results in increased abundance of [Acrolein co-treated with methacrylaldehyde co-treated with alpha-pinene co-treated with Ozone]] which results in increased expression of and results in increased oxidation of ELF2 mRNA (PMID 32699268)
- [Air Pollutants results in increased abundance of Ozone] which affects the expression of ELF2 mRNA (PMID 35430440)
